Pathway figure: Esculetin Attenuates Inflammation and Fibrosis to Prevent AKI-to-CKD Transition in Adenine-Induced Renal Injury by Inhibiting the EGFR/SRC/PI3K/AKT/NFKB Signaling Axis
Paper: Esculetin Attenuates Inflammation and Fibrosis to Prevent AKI-to-CKD Transition in Adenine-Induced Renal Injury by Inhibiting the EGFR/SRC/PI3K/AKT/NF-κB Signaling Axis. Jianglong Chen, et al. Pharmaceuticals (Basel). 2026 Apr;19(4). PMC13118383, F3
Possible Homo sapiens genes, matched automatically to the figure's text: EGFR, SRC, TNFRSF13B, TNFRSF1B, C3
Possible Mus musculus genes, matched automatically to the figure's text: Egfr, Src, Tnfrsf13b, Tnfrsf1b, nd, C3

Caption: Combined analysis of transcriptome and network pharmacology: (A) “Target-pathway-phenotype” cascade regulation; (B) mRNA expression of inflammatory factors
